Regulon: RER_29210 regulon
Organism: Rhodococcus erythropolis PR4
Source: RegPrecise 3
Regulator type: Transcription factor
Size: 2 genes in 1 operons
Method: comparative genomics reconstruction; positions are relative to the first gene's start codon
Biological process: Multidrug efflux
Regulator family: GntR/Others
Regulator locus tag: RER_29210
Regulog: RER_29210 - Nocardiaceae

Regulated operons:
Operon RER_29210-SCO3813
  Site: TTGTTTGCATAGAATGCAAACAT at -21 (score 5.2)
  RER_29210: Transcriptional regulator, GntR family
  SCO3813 (RER_29200): integral membrane protein
